Dpep1, dipeptidase 1 (renal) (Rattus norvegicus)
================================================

Lipid-related gene in the LIPID MAPS Proteome Database (LMP012840). Gene ID 94199. UniProt P31430.

Map Location: 19q12
EC Number: 3.4.13.19
Summary: renal enzyme that cleaves proteins [RGD, Feb 2006]
Reactome pathways: Aflatoxin activation and detoxification; Arachidonic acid metabolism; Biological oxidations; Metabolism; Metabolism of lipids and lipoproteins; Synthesis of Leukotrienes (LT) and Eoxins (EX)
GO function: GPI anchor binding (ISS); cysteine-type endopeptidase inhibitor activity involved in apoptotic process (ISS); dipeptidase activity (TAS); dipeptidyl-peptidase activity (IEA); metallodipeptidase activity (ISS); modified amino acid binding (ISS); zinc ion binding (ISS)
GO process: antibiotic metabolic process (ISS); cellular response to calcium ion (ISS); cellular response to drug (ISS); cellular response to nitric oxide (ISS); homocysteine metabolic process (ISS); negative regulation of apoptotic process (ISS); negative regulation of cell migration (ISS); negative regulation of cysteine-type endopeptidase activity involved in apoptotic process (ISS)
GO component: anchored component of membrane (IEA); apical part of cell (ISS); cell projection (IEA); extracellular space (ISS); extracellular vesicular exosome (IEA); plasma membrane (ISS)
Domains: Dipep_AS; Dpep1; Renal_dipep_fam